A KEGG ortholog group

## Pathways
* Efferocytosis (map04148)

## Functional classification
* KEGG Orthology (KO) > Brite Hierarchies > Protein families: signaling and cellular processes > Ion channels
* Ion channels > Chloride channels > Chloride channel, calcium-activated (CaCC)

Name of this ortholog: anoctamin-7
KEGG ortholog K19501
Symbol: ANO7, NGEP, TMEM16G

## Genes in model organisms
* Homo sapiens (human): ANO7
* Mus musculus (house mouse): Ano7
* Rattus norvegicus (rat): Ano7
* Danio rerio (zebrafish): ano11, ano7

## Cross-references
* GO: 0005229 0017128
* TC: 1.A.17.1.27

## References
* Bera TK et al. NGEP, a gene encoding a membrane protein detected only in prostate cancer and normal prostate. Proc Natl Acad Sci U S A 101:3059-64 (2004) doi:10.1073/pnas.0308746101
